EC 2.7.1.73: inosine kinase (BRENDA)
Reaction: ATP + Inosine = ADP + IMP
Class: Transferases > Transferring phosphorus-containing groups > Phosphotransferases with an alcohol group as acceptor
Synonyms: Gsk, guanosine-inosine kinase, inosine-guanosine kinase, kinase, inosine (phosphorylating)
BRENDA pathways: purine metabolism
KEGG pathways: Purine metabolism
MetaCyc pathways: adenine and adenosine salvage V; guanine and guanosine salvage III

Protein in Escherichia coli: gsk (P0AEW6) [Mori 1995]; studied in [Kawasaki 2000c]; ATCC 10798, gene gsk [Lee 2012]
Reaction and mechanism in Escherichia coli: ATP + inosine = ADP + IMP (ordered bi bi mechanism in which guanosine is the first substrate to bind and GMP is the last product to be released) [Kawasaki 2000c]
Natural substrates and products in Escherichia coli: ATP + guanosine -> ADP + GMP [Lee 2012]; ATP + inosine -> ADP + IMP [Lee 2012]
Substrates and products in Escherichia coli: ATP + guanosine -> ADP + GMP [Mori 1995]; ATP + inosine -> ADP + 5'-IMP (about 60% of the activity with guanosine) [Mori 1995]; dATP + guanosine -> dADP + GMP [Mori 1995]; dATP + inosine -> dADP + IMP [Mori 1995, Kawasaki 2000c]; UTP + guanosine -> UDP + GMP (UTP shows 20% of the activity with ATP) [Mori 1995]; UTP + inosine -> UDP + IMP (UTP shows 20% of the activity with ATP) [Mori 1995]; ATP + deoxyguanosine -> ADP + dGMP [Kawasaki 2000c]; ATP + inosine -> ADP + 5'-IMP [Kawasaki 2000c]; ATP + xanthosine -> ADP + XMP [Kawasaki 2000c]; CTP + inosine -> CDP + IMP [Kawasaki 2000c]; UTP + inosine -> UDP + IMP [Kawasaki 2000c]
Cofactors in Escherichia coli: ATP [Lee 2012]
Metals and ions in Escherichia coli: Mg2+ (required) [Lee 2012]
Activators (+) in Escherichia coli: K+ (the enzyme requires both Mg2+ and K+) [Mori 1995]; Mg2+ (enzyme requires both Mg2+ and K+) [Mori 1995]
Inhibitors (-) in Escherichia coli: Cu2+ [Mori 1995]; Zn2+ [Mori 1995]; GDP [Kawasaki 2000c]; GTP [Kawasaki 2000c]
KM in Escherichia coli: 0.0061 mM for guanosine (pH 7.2, 30°C) [Mori 1995]; 0.51 mM for ATP (pH 7.2, 30°C, guanosine kinase reaction) [Mori 1995]; 0.66 mM for dATP (pH 7.2, 30°C, inosine kinase reaction) [Mori 1995]; 0.71 mM for ATP (pH 7.2, 30°C, inosine kinase reaction) [Mori 1995]; 2.1 mM for Inosine (pH 7.2, 30°C) [Mori 1995]; 2.4 mM for dATP (pH 7.2, 30°C, guanosine kinase reaction) [Mori 1995]
Specific activity in Escherichia coli: 3.7 µmol/min/mg [Mori 1995]
Function in Escherichia coli: metabolism (in the salvage pathway, guanosine and inosine are directly phosphorylated to GMP and IMP, respectively, by guanosine-inosine kinase, or guanosine is indirectly converted to GMP through serial phosphorolysis and phosphorylation catalyzed by purine nucleoside phosphorylase and guanine phosphoribosyltransferase, respectively, pathway, overview) [Lee 2012]
Variants in Escherichia coli: overexpression of Gsk in the fed-batch fermentation in recombinant Escherichia coli strain BL21star(DE3) with glucose as the sole carbon source, leads to a significant improvement of GDP-L-fucose production, profiles of cell growth and GDP-L-fucose production, overview [Lee 2012]
Subunits in Escherichia coli: x * 48400, calculation from nucleotide sequence [Mori 1995]; dimer (2 * 45000) [Kawasaki 2000c]
Molecular weight in Escherichia coli: 48400 Da (x * 48400, calculation from nucleotide sequence) [Mori 1995]; 45000 Da (2 * 45000) [Kawasaki 2000c]; 85000 Da [Kawasaki 2000c]
pH optimum in Escherichia coli: 6.9 (inosine kinase) [Mori 1995]; 8.2 (guanosine kinase) [Mori 1995]
Temperature optimum in Escherichia coli: 26-39 °C (inosine kinase) [Mori 1995]; 38 °C (guanosine kinase) [Mori 1995]
pI in Escherichia coli: 6 (isoelectric focusing) [Kawasaki 2000c]
Cloning in Escherichia coli: gene gsk, several metabolic enzymes such as GMP synthetase and IMP dehydrogenase, GMP reductase, and guanosine-inosine kinase, all involved in the biosynthesis of GMP, are co-overexpressed in recombinant Escherichia coli TOP10 and BL21star(DE3) cells becoming able to produce GDP-L-fucose, pH-stat fed-batch fermentations quantification and optimization, overview [Lee 2012]
Purification in Escherichia coli: recombinant enzyme [Mori 1995]
Names used in Escherichia coli: Gsk [Lee 2012]; guanosine-inosine kinase [Lee 2012]

Protein in Helianthus tuberosus: studied in [Combes 1989]
Substrates and products in Helianthus tuberosus: ATP + guanosine -> ADP + GMP [Combes 1989]; ATP + inosine -> ADP + 5'-IMP [Combes 1989]; ATP + inosine -> ADP + IMP [Combes 1989]
Activators (+) in Helianthus tuberosus: K+ (increases activity, optimum concentration: 40 mM) [Combes 1989]; Mg2+ (reaction is dependent on presence of divalent cation) [Combes 1989]
Inhibitors (-) in Helianthus tuberosus: guanosine (inhibits phosphorylation of inosine) [Combes 1989]; Inosine (inhibits phosphorylation of guanosine) [Combes 1989]
KM in Helianthus tuberosus: 0.014 mM for guanosine [Combes 1989]; 0.07 mM for Inosine [Combes 1989]; 1.45 mM for ATP (ATP in form of MgATP2-) [Combes 1989]
Localisation in Helianthus tuberosus: mitochondrion (intermembrane space) [Combes 1989]
pH optimum in Helianthus tuberosus: 6.8-7.6 [Combes 1989]
Stability in Helianthus tuberosus: very low stability [Combes 1989]

Protein in Exiguobacterium acetylicum: studied in [Kawasaki 2000a, Kawasaki 2000b]; gene gsk [Usuda 2011]
Natural substrates and products in Exiguobacterium acetylicum: ATP + guanosine -> ADP + GMP [Usuda 2011]; ATP + inosine -> ADP + IMP [Usuda 2011]
Cofactors in Exiguobacterium acetylicum: ATP [Usuda 2011]
Metals and ions in Exiguobacterium acetylicum: Mg2+ (required) [Usuda 2011]
pH optimum in Exiguobacterium acetylicum: 7.5 (assay at) [Usuda 2011]
Temperature optimum in Exiguobacterium acetylicum: 30 °C (assay at) [Usuda 2011]
Cloning in Exiguobacterium acetylicum: gene gsk, recombinant expression in Corynebacterium ammoniagenes ATP-regenerating strain ATCC 21477, the Escherichia coli trp promoter proves to be most efficient with regard to inducing the expression of gsk, as compared to tac promoter [Usuda 2011]
Application in Exiguobacterium acetylicum: nutrition (practical possibility of producing 5'-GMP by phosphorylation of guanosine using a guanosine-inosine kinase coupled with ATP regeneration) [Kawasaki 2000b]; synthesis (the recombinant strain, which expresses gene gsk and has both inosine kinase activity and ATP-regenerating activity, is used to induce the phosphorylation of inosine to produce inosine 5'-monophosphate, which is widely used as a flavor enhancer) [Usuda 2011]
Names used in Exiguobacterium acetylicum: guanosine-inosine kinase [Usuda 2011]

Protein in Mus musculus: studied in [Pierre 1968]
Substrates and products in Mus musculus: ATP + inosine -> ADP + 5'-IMP [Pierre 1968]
Activators (+) in Mus musculus: Mg2+ (required, optimal concentration: 5 mM) [Pierre 1968]; Mn2+ (can partially replace Mg2+ in activation) [Pierre 1968]
KM in Mus musculus: 0.078 mM for Inosine [Pierre 1968]
Source tissue in Mus musculus: Ehrlich ascites carcinoma cell [Pierre 1968]
pH optimum in Mus musculus: 7.4 [Pierre 1968]
pH range in Mus musculus: 6.5-8.2 (pH 6.5: about 60% of maximal activity, pH 8.2: about 70% of maximal activity, Tris-maleate buffer) [Pierre 1968]
Thermal stability in Mus musculus: 37 °C (rapid loss of activity) [Pierre 1968]

Protein in Halobacterium salinarum: studied in [Stuer-Lauridsen 1998]
Substrates and products in Halobacterium salinarum: ATP + guanosine -> ADP + GMP [Stuer-Lauridsen 1998]; ATP + inosine -> ADP + IMP [Stuer-Lauridsen 1998]
Specific activity in Halobacterium salinarum: 50 µmol/min/mg (substrate inosine, crude cell extract, pH 7.5, temperature not specified in the publication) [Stuer-Lauridsen 1998]; 60 µmol/min/mg (substrate guanosine, crude cell extract, pH 7.5, temperature not specified in the publication) [Stuer-Lauridsen 1998]
Function in Halobacterium salinarum: metabolism (comparison of growth characteristics including intracellular protein levels, RNA content, and nucleotide pool sizes between the extreme halophile Halobacterium halobium and the moderate halophile Haloferax volcanii. The differences in the metabolism of purine bases and nucleosides and the sensitivity to purine analogs between the two halobacteria are reflected in differences in purine enzyme levels) [Stuer-Lauridsen 1998]

Protein in Haloferax volcanii: studied in [Stuer-Lauridsen 1998]
Substrates and products in Haloferax volcanii: ATP + guanosine -> ADP + GMP [Stuer-Lauridsen 1998]; ATP + inosine -> ADP + IMP [Stuer-Lauridsen 1998]
Specific activity in Haloferax volcanii: 120 µmol/min/mg (substrate guanosine, crude cell extract, pH 7.5, temperature not specified in the publication) [Stuer-Lauridsen 1998]; 120 µmol/min/mg (substrate inosine, crude cell extract, pH 7.5, temperature not specified in the publication) [Stuer-Lauridsen 1998]
Function in Haloferax volcanii: metabolism (comparison of growth characteristics including intracellular protein levels, RNA content, and nucleotide pool sizes between the extreme halophile Halobacterium halobium and the moderate halophile Haloferax volcanii. The differences in the metabolism of purine bases and nucleosides and the sensitivity to purine analogs between the two halobacteria are reflected in differences in purine enzyme levels) [Stuer-Lauridsen 1998]

Protein in Arthrospira platensis: studied in [Ipata 1995]
Substrates and products in Arthrospira platensis: ATP + inosine -> ADP + 5'-IMP [Ipata 1995]
KM in Arthrospira platensis: 0.166 mM for Inosine (pH 7.4) [Ipata 1995]
pH optimum in Arthrospira platensis: 8.5-9 [Ipata 1995]
pH range in Arthrospira platensis: 6-10.5 (pH 6.0: about 40% of maximal activity, pH 10.5: about 85% of maximal activity) [Ipata 1995]

Protein in Curtobacterium flaccumfaciens: studied in [Kawasaki 2000a]

Organism in unnamed organism: ATCC 953 [Kawasaki 2000a]

References:
[Pierre 1968] Pierre, K.J.; LePage, G.A. Formation of inosine-5-monophosphate by a kinase in cell-free extracts of Ehrlich ascites cells in vitro (1968), Proc. Soc. Exp. Biol. Med., 127, 432-440.
[Combes 1989] Combes, A.; Lefleuriel, J.; Le Floc'h, F. the inosine-guanosine kinase activity of mitochondria in tubers of Jerusalem artichoke (1989), Plant Physiol. Biochem., 27, 729-736.
[Ipata 1995] Ipata, P.L.; Gualerzi, C.; Scolozzi, C.; Tozzi, M.G.; Trinei, M.; Barsacchi, D. Occurrence of inosine kinase as a distinct enzyme in Spirulina platensis (1995), Biochem. Biophys. Res. Commun., 209, 547-553.
[Mori 1995] Mori, H.; Iida, A.; Teshiba, S.; Fujio, T. Cloning of a guanosine-inosine kinase gene of Escherichia coli and characterization of the purified gene product (1995), J. Bacteriol., 177, 4921-4926.
[Kawasaki 2000a] Kawasaki, H.; Usuda, Y.; Shimaoka, M.; Utagawa, T. Development of an improved assay for purine nucleoside kinase activity in cell extracts and detection of inosine kinase activity in Brevibacterium acetylicum ATCC 953, related species, and Corynebacterium flaccumfaciens ATCC 6887 (2000), Biosci. Biotechnol. Biochem., 64, 761-766.
[Kawasaki 2000b] Kawasaki, H.; Usuda, Y.; Shimaoka, M.; Utagawa, T. Phosphorylation of guanosine using guanosine-inosine kinase from Exiguobacterium acetylicum coupled with ATP regeneration (2000), Biosci. Biotechnol. Biochem., 64, 2259-2261.
[Kawasaki 2000c] Kawasaki, H.; Shimaoka, M.; Usuda, Y.; Utagawa, T. End-product regulation and kinetic mechanism of guanosine-inosine kinase from Escherichia coli (2000), Biosci. Biotechnol. Biochem., 64, 972-979.
[Lee 2012] Lee, W.H.; Shin, S.Y.; Kim, M.D.; Han, N.S.; Seo, J.H. Modulation of guanosine nucleotides biosynthetic pathways enhanced GDP-L-fucose production in recombinant Escherichia coli (2012), Appl. Microbiol. Biotechnol., 93, 2327-2334.
[Usuda 2011] Usuda, Y.; Shimaoka, M.; Kawasaki, H.; Utagawa, T. Expression of the guanosine-inosine kinase gene from Exiguobacterium acetylicum in Corynebacterium ammoniagenes and phosphorylation of inosine to produce inosine 5'-monophosphate (2011), World J. Microbiol. Biotechnol., 27, 709-712.
[Stuer-Lauridsen 1998] Stuer-Lauridsen, B.; Nygaard, P. Purine salvage in two halophilic archaea: characterization of salvage pathways and isolation of mutants resistant to purine analogs (1998), J. Bacteriol., 180, 457-463.